CHC1 (SGD:S000003174)
Organism: Saccharomyces cerevisiae S288C
Type: Gene Ontology causal activity model

Annotated activities:
- CHC1 acts in cortical actin cytoskeleton organization [genetic interaction: PMID 12181333]
- CHC1 acts in endocytosis [mutant phenotype: PMID 16643280]
- CHC1 acts in Golgi to endosome transport [mutant phenotype: PMID 27062026]
- CHC1 has structural molecule activity [author statement supported by traceable reference: PMID 9171338]
Other statements:
- CHC1 (part of clathrin vesicle coat) [author statement supported by traceable reference: PMID 9171338]